MNXR195184: laccase

Reaction: Mordant Black 9 (MNXM1133076) + O2 (MNXM735438) = Acceptor (MNXM8975) + 2 H2O (WATER)
Not balanced or not checked.
Compounds:
- Mordant Black 9 (MNXM1133076; sabiorkM:32159), C16H12N2O6S, charge 0, SMILES O=S(=O)(O)C1=CC(/N=N/C2=C(O)C3=C(C=C2)C(O)=CC=C3)=C(O)C=C1
- O2 (MNXM735438; chebi:15379), O2, charge 0, SMILES O=O
- Acceptor (MNXM8975; keggC:C00028)
- H2O (WATER; mnx:WATER), H2O, charge 0, SMILES [H]O[H]
EC numbers: 1.10.3.2 (laccase)

The same reaction in each source database:
- SABIO-RK 15800: O2 + Mordant Black 9 = 2 H2O + Oxidized donor
